# Interleukin-5 complex
Organism: Homo sapiens
Complex Portal accession: CPX-500
Also called: IL-5 complex; T-cell replacing factor (TRF) complex; Eosinophil Differentiation Factor complex
Assembly: Homodimer

Powerful pro-inflammatory cytokine produced by T-helper type 2 (Th2) cells, Mast cells, Eosinophils and Natural killer (NK, NKT) cells. Essential for the maturation of eosinophils in the bone marrow and their release into the blood. Also acts on activated and resting B-cells to induce immunoglobulin production, growth, and differentiation. Exerts a pathogenic role in the differentiation, recruitment, survival, and degranulation of eosinophils. Overactive IL-5 is implicated in the pathogenesis of allergic inflammatory diseases, such as asthma, and various hypereosinophilic diseases.

Properties: Highly glycosylated 22 kDa monomer that forms a 40-50 kDa disulfide-linked homodimer, the form required to exert function. Each monomer comprises an anti-parallel 4-alpha-helix bundle with a left handed twist, connected by a double-stranded anti-parallel beta-sheet. The monomers are held together by double interchain disulphide bonds.

Gene Ontology: interleukin-5 receptor binding (GO:0005137); extracellular space (GO:0005615); positive regulation of JAK-STAT cascade (GO:0046427); interleukin-5-mediated signaling pathway (GO:0038043)

Components:
- IL5 (Interleukin-5, UniProt P05113), 2 copies

Disease: A contributor to both late-onset non-allergic eosinophilic asthma and allergic asthma. In allergic asthma (MONDO:0004784), the eosinophilopoietic actions of IL-5 take place in both bone marrow and bronchial mucosa.; Implicated in hypereosinophilic syndrome (HES) (MONDO:0015691), a heterogeneous group of disorders characterised by persistent and marked blood and/or tissue eosinophilia. Associated with a wide range of clinical manifestations reflecting eosinophil-induced tissue or organ damage. Evidence of eosinophilic myocarditis (Loeffler’s syndrome) (PMID: 34317085).
Reactome: R-HSA-913383
Evidence: physical interaction evidence used in manual assertion (ECO:0000353); wwpdb:1HUL
References: PMID 31920718, PMID 29682504, PMID 8483502, PMID 22153509, PMID 22528658, PMID 9516124, PMID 20041150